Organism: Escherichia coli K-12
EC: 3.2.1.20

## Reactions catalysed
Sucrose + Water <=> D-Fructose + D-Glucose
Maltotriose + Water => D-Maltose + D-Glucose

## Function
Involved in catalytic activity. May play a role in regulating the intracellular level of maltotriose. Cleaves glucose from the reducing end of maltotriose and longer maltodextrins with a chain length of up to 7 glucose units.

Enzyme or complex: maltodextrin glucosidase (Maltodextrin glucosidase, malZ, UniProt P21517)